Innovative and Promising Strategies to Enhance Effectiveness of Immunotherapy for CNS Tumors: Where Are We?
Innovative and Promising Strategies to Enhance Effectiveness of Immunotherapy for CNS Tumors: Where Are We?. Concetta Quintarelli, et al. Front Immunol. 2021;12:634031. PMC8216238, F1

Potential strategies for the treatment of brain tumors. The cartoon summarizes the main immunotherapeutic approaches currently used in clinical trials, subdivided in four major categories: 1) Cancer Vaccine based on Dendritic Cells (DC) pulsed with neoantigens or electropored/infected to transfer neo-antigen genes; 2) Checkpoint Inhibitors based on the use of antibody blocking relevant exhaustion pathway in T cells; 3) Adoptive Cell Therapy based on genetic modification of effector cells with expression vector for TCR or CAR; 4) Oncolytic Virus Therapy based on tumor cell infection, and the consequent activation of adaptive immunity. DC, Dendritic Cells; CAR, Chimeric Antigen Receptor; TCR, T Cell Receptor; MHC, Major histocompatibility complex; NK, Natural Killer cells; OV, Oncolytic virus.
